Drug: Ablukast sodium (USAN)
KEGG drug D02741
Also called: Ulpax (TN)

Properties
* Formula: C28H33O8. Na
* Exact mass: 520.2073
* Mol weight: 520.54

Efficacy
* Antiasthmatic, Leukotriene receptor antagonist

Targets
* CYSLTR1

Pathways of the targets
* Neuroactive ligand-receptor interaction (hsa04080)

Class
* Anti-allergic agent
* DG01541  Cysteinyl leukotriene receptor antagonist

Classification
* Drug groups > Anti-allergic agent > DG01541  Cysteinyl leukotriene receptor antagonist > DG01244  Ablukast
* Target-based classification of drugs > G Protein-coupled receptors > Rhodopsin family > Cysteinyl leukotriene > CYSLTR1

Comment
* Chemical structure group: DG01244

Cross-references
* CAS: 96565-55-8
* PubChem: 17396904
* LigandBox: D02741
